Organism: Ascochyta fabae 247/15
Core enzymes: NR-PKS

Genes, in cluster order
- orf1 (QEN17969.1): aldehyde dehydrogenase Orf1
- orf2 (QEN17970.1): cupin domain-containing protein Orf2
- orf3 (QEN17971.1): 2OG-Fe(II)-dependent dioxygenase Orf3
- orf4 (QEN17972.1): hydrolase Orf4
- pksAC (QEN17973.1): polyketide synthase PksAC
- orf6 (QEN17974.1): major facilitator superfamily transporter Orf6
- orf7 (QEN17975.1): polyketide synthase Orf7
- orf8 (QEN17976.1): standalone starter-unit acyltransferase domain Orf8
- orf9 (QEN17977.1): glucose-methanol-choline family oxidoreductase Orf9
- orf10 (QEN17978.1): glyoxalase-like protein Orf10
- orf11 (QEN17979.1): transcription factor Orf11

References: PMID 31554725, doi:10.1128/mSphere.00622-19

The cluster makes ascochitine (FunBGCs FBGC00213).